Reaction: DNA + ATP <-> AMP + Diphosphate + DNA (SABIO-RK)

Mycobacterium tuberculosis: enzyme (EC 6.5.1.1).
  DNA + ATP => AMP + Diphosphate + DNA; rate law Michaelis-Menten; recombinant; pH 7.5, 37 °C; concentration(unknown compound) 6.67e-05 mg/ml, concentration(ATP) 0 to 0.002 M, concentration(DNA) 6.67e-05 M, Km(ATP) 0.00034 M